EC 2.4.99.17: S-adenosylmethionine:tRNA ribosyltransferase-isomerase (part 1 of 2)

Other names: queuosine biosynthesis protein QueA
Class: Transferases (EC 2.-.-.-) > Glycosyltransferases (EC 2.4.-.-) > Transferring other glycosyl groups (EC 2.4.99.-)
Reaction catalysed:
- 7-aminomethyl-7-carbaguanosine(34) in tRNA + S-adenosyl-L-methionine = epoxyqueuosine(34) in tRNA + adenine + L-methionine + 2 H(+)
Rhea reactions: 7-aminomethyl-7-carbaguanosine(34) in tRNA + S-adenosyl-L-methionine = epoxyqueuosine(34) in tRNA + adenine + L-methionine + 2 H(+) (RHEA:32155)
Comments:
- The reaction is a combined transfer and isomerization of the ribose moiety of S-adenosyl-L-methionine to the modified guanosine base in the wobble position in tRNAs specific for Tyr, His, Asp or Asn.
- It is part of the queuosine biosynthesis pathway.
Pathways recorded on its proteins:
- tRNA modification; tRNA-queuosine biosynthesis (536)

Swiss-Prot proteins (536 in 536 organisms):
- Acaryochloris marina (strain MBIC 11017): queA (B0C0B9)
- Acetivibrio thermocellus (strain ATCC 27405 / DSM 1237 / JCM 9322 / NBRC 103400 / NCIMB 10682 / NRRL B-4536 / VPI 7372) (Clostridium thermocellum): queA (A3DE14)
- Acidiphilium cryptum (strain JF-5): queA (A5FY68)
- Acidithiobacillus ferrooxidans (strain ATCC 53993 / BNL-5-31) (Leptospirillum ferrooxidans (ATCC 53993)): queA (B5EK09)
- Acidobacterium capsulatum (strain ATCC 51196 / DSM 11244 / BCRC 80197 / JCM 7670 / NBRC 15755 / NCIMB 13165 / 161): queA (C1F7K8)
- Acinetobacter baumannii (strain AB0057): queA (B7I973)
- Acinetobacter baumannii (strain AB307-0294): queA (B7GWL7)
- Acinetobacter baumannii (strain ACICU): queA (B2HYN4)
- Acinetobacter baumannii (strain ATCC 17978 / DSM 105126 / CIP 53.77 / LMG 1025 / NCDC KC755 / 5377): queA (A3M8S1)
- Acinetobacter baumannii (strain AYE): queA (B0V628)
- Acinetobacter baumannii (strain SDF): queA (B0VRB1)
- Acinetobacter baylyi (strain ATCC 33305 / BD413 / ADP1): queA (Q6FEJ3)
- Actinobacillus pleuropneumoniae serotype 3 (strain JL03): queA (B0BP45)
- Actinobacillus pleuropneumoniae serotype 5b (strain L20): queA (A3N0C7)
- Actinobacillus pleuropneumoniae serotype 7 (strain AP76): queA (B3GXL9)
- Aeromonas hydrophila subsp. hydrophila (strain ATCC 7966 / DSM 30187 / BCRC 13018 / CCUG 14551 / JCM 1027 / KCTC 2358 / NCIMB 9240 / NCTC 8049): queA (A0KJ19)
- Aeromonas salmonicida (strain A449): queA (A4SP27)
- Afipia carboxidovorans (strain ATCC 49405 / DSM 1227 / KCTC 32145 / OM5) (Oligotropha carboxidovorans): queA (B6JFC2)
- Agrobacterium fabrum (strain C58 / ATCC 33970) (Agrobacterium tumefaciens (strain C58)): queA (Q8UES7)
- Alcanivorax borkumensis (strain ATCC 700651 / DSM 11573 / NCIMB 13689 / SK2): queA (Q0VSA0)
- Aliarcobacter butzleri (strain RM4018) (Arcobacter butzleri): queA (A8EU90)
- Aliivibrio fischeri (strain ATCC 700601 / ES114) (Vibrio fischeri): queA (Q5E3D1)
- Aliivibrio fischeri (strain MJ11) (Vibrio fischeri): queA (B5F9Y4)
- Aliivibrio salmonicida (strain LFI1238) (Vibrio salmonicida (strain LFI1238)): queA (B6EK66)
- Alkalilimnicola ehrlichii (strain ATCC BAA-1101 / DSM 17681 / MLHE-1): queA (Q0A9C4)
- Alkaliphilus metalliredigens (strain QYMF): queA (A6TQM7)
- Alteromonas mediterranea (strain DSM 17117 / CIP 110805 / LMG 28347 / Deep ecotype): queA (B4RVF4)
- Amoebophilus asiaticus (strain 5a2): queA (B3ESF6)
- Anaeromyxobacter dehalogenans (strain 2CP-C): queA (Q2IKY3)
- Anaeromyxobacter dehalogenans (strain ATCC BAA-258 / DSM 21875 / 2CP-1): queA (B8JH48)
- Anaeromyxobacter sp. (strain Fw109-5): queA (A7H9Y1)
- Anaeromyxobacter sp. (strain K): queA (B4UID2)
- Aquifex aeolicus (strain VF5): queA (O67043)
- Aromatoleum aromaticum (strain DSM 19018 / LMG 30748 / EbN1) (Azoarcus sp. (strain EbN1)): queA (Q5P721)
- Azoarcus olearius: queA (A1K3X0)
- Azobacteroides pseudotrichonymphae genomovar. CFP2: queA (B6YR69)
- Azorhizobium caulinodans (strain ATCC 43989 / DSM 5975 / JCM 20966 / LMG 6465 / NBRC 14845 / NCIMB 13405 / ORS 571): queA (A8I5Q2)
- Azotobacter vinelandii (strain DJ / ATCC BAA-1303): queA (C1DE77)
- Bacillus anthracis: queA (Q81LH1)
- Bacillus anthracis (strain A0248): queA (C3P9A5)
- Bacillus anthracis (strain CDC 684 / NRRL 3495): queA (C3L6U7)
- Bacillus cereus (strain 03BB102): queA (C1ESW2)
- Bacillus cereus (strain AH187): queA (B7HQH7)
- Bacillus cereus (strain AH820): queA (B7JQ04)
- Bacillus cereus (strain ATCC 10987 / NRS 248): queA (Q730B3)
- Bacillus cereus (strain ATCC 14579 / DSM 31 / CCUG 7414 / JCM 2152 / NBRC 15305 / NCIMB 9373 / NCTC 2599 / NRRL B-3711): queA (Q817W5)
- Bacillus cereus (strain B4264): queA (B7HE52)
- Bacillus cereus (strain G9842): queA (B7IIT0)
- Bacillus cereus (strain Q1): queA (B9IYZ2)
- Bacillus cereus (strain ZK / E33L): queA (Q634C6)
- Bacillus cytotoxicus (strain DSM 22905 / CIP 110041 / 391-98 / NVH 391-98): queA (A7GTA0)
- Bacillus licheniformis (strain ATCC 14580 / DSM 13 / JCM 2505 / CCUG 7422 / NBRC 12200 / NCIMB 9375 / NCTC 10341 / NRRL NRS-1264 / Gibson 46): queA (Q65GP8)
- Bacillus mycoides (strain KBAB4) (Bacillus weihenstephanensis): queA (A9VIP4)
- Bacillus pumilus (strain SAFR-032): queA (A8FFR0)
- Bacillus subtilis (strain 168): queA (O32054)
- Bacillus thuringiensis subsp. konkukian (strain 97-27): queA (Q6HDA8)
- Bacillus velezensis (strain DSM 23117 / BGSC 10A6 / LMG 26770 / FZB42) (Bacillus amyloliquefaciens subsp. plantarum): queA (A7Z767)
- Bacteroides fragilis (strain ATCC 25285 / DSM 2151 / CCUG 4856 / JCM 11019 / LMG 10263 / NCTC 9343 / Onslow / VPI 2553 / EN-2): queA (Q5LJ28)
- Bacteroides fragilis (strain YCH46): queA (Q650L7)
- Baumannia cicadellinicola subsp. Homalodisca coagulata: queA (Q1LSP1)
- Beijerinckia indica subsp. indica (strain ATCC 9039 / DSM 1715 / NCIMB 8712): queA (B2IHG4)
- Blochmanniella floridana: queA (Q7VQB2)
- Bordetella bronchiseptica (strain ATCC BAA-588 / NCTC 13252 / RB50) (Alcaligenes bronchisepticus): queA (Q7WMM7)
- Bordetella parapertussis (strain 12822 / ATCC BAA-587 / NCTC 13253): queA (Q7WB60)
- Bordetella pertussis (strain Tohama I / ATCC BAA-589 / NCTC 13251): queA (Q7VZ81)
- Borrelia garinii subsp. bavariensis (strain ATCC BAA-2496 / DSM 23469 / PBi) (Borreliella bavariensis): queA (Q662Z1)
- Borreliella afzelii (strain PKo) (Borrelia afzelii): queA (Q0SPE3)
- Borreliella burgdorferi (strain ATCC 35210 / DSM 4680 / CIP 102532 / B31) (Borrelia burgdorferi): queA (O51053)
- Bradyrhizobium diazoefficiens (strain JCM 10833 / BCRC 13528 / IAM 13628 / NBRC 14792 / USDA 110): queA (Q89L59)
- Bradyrhizobium sp. (strain BTAi1 / ATCC BAA-1182): queA (A5EJR4)
- Bradyrhizobium sp. (strain ORS 278): queA (A4YV19)
- Brevibacillus brevis (strain 47 / JCM 6285 / NBRC 100599): queA (C0ZAN8)
- Brucella abortus (strain 2308): queA (Q2YPY7)
- Brucella abortus (strain S19): queA (B2S5U5)
- Brucella abortus biovar 1 (strain 9-941): queA (Q57D45)
- Brucella anthropi (strain ATCC 49188 / DSM 6882 / CCUG 24695 / JCM 21032 / LMG 3331 / NBRC 15819 / NCTC 12168 / Alc 37) (Ochrobactrum anthropi): queA (A6X0Y9)
- Brucella canis (strain ATCC 23365 / NCTC 10854 / RM-666): queA (A9M5A4)
- Brucella melitensis biotype 1 (strain ATCC 23456 / CCUG 17765 / NCTC 10094 / 16M): queA (P65948)
- Brucella melitensis biotype 2 (strain ATCC 23457): queA (C0RJ65)
- Brucella ovis (strain ATCC 25840 / 63/290 / NCTC 10512): queA (A5VQL9)
- Brucella suis (strain ATCC 23445 / NCTC 10510): queA (B0CGP2)
- Brucella suis biovar 1 (strain 1330): queA (P65949)
- Buchnera aphidicola subsp. Acyrthosiphon pisum (strain 5A): queA (B8D8T3)
- Buchnera aphidicola subsp. Acyrthosiphon pisum (strain APS) (Acyrthosiphon pisum symbiotic bacterium): queA (P57232)
- Buchnera aphidicola subsp. Acyrthosiphon pisum (strain Tuc7): queA (B8D737)
- Buchnera aphidicola subsp. Schizaphis graminum (strain Sg): queA (Q8KA10)
- Burkholderia ambifaria (strain ATCC BAA-244 / DSM 16087 / CCUG 44356 / LMG 19182 / AMMD) (Burkholderia cepacia (strain AMMD)): queA (Q0BI51)
- Burkholderia ambifaria (strain MC40-6): queA (B1YTH0)
- Burkholderia cenocepacia (strain ATCC BAA-245 / DSM 16553 / LMG 16656 / NCTC 13227 / J2315 / CF5610) (Burkholderia cepacia (strain J2315)): queA (B4EE24)
- Burkholderia cenocepacia (strain HI2424): queA (A0K4P9)
- Burkholderia lata (strain ATCC 17760 / DSM 23089 / LMG 22485 / NCIMB 9086 / R18194 / 383): queA (Q39JF4)
- Burkholderia mallei (strain ATCC 23344): queA (Q62H77)
- Burkholderia mallei (strain NCTC 10229): queA (A2S5D2)
- Burkholderia mallei (strain NCTC 10247): queA (A3MPB4)
- Burkholderia mallei (strain SAVP1): queA (A1V0A3)
- Burkholderia orbicola (strain AU 1054): queA (Q1BZ02)
- Burkholderia orbicola (strain MC0-3): queA (B1JVY9)
- Burkholderia pseudomallei (strain 1106a): queA (A3NZ26)
- Burkholderia pseudomallei (strain 1710b): queA (Q3JNW2)
- Burkholderia pseudomallei (strain 668): queA (A3NDB6)
- Burkholderia pseudomallei (strain K96243): queA (Q63R06)
- Burkholderia vietnamiensis (strain G4 / LMG 22486) (Burkholderia cepacia (strain R1808)): queA (A4JBP3)
- Caldanaerobacter subterraneus subsp. tengcongensis (strain DSM 15242 / JCM 11007 / NBRC 100824 / MB4) (Thermoanaerobacter tengcongensis): queA (Q8RAN0)
- Campylobacter concisus (strain 13826): queA (A8Z6M6)
- Campylobacter fetus subsp. fetus (strain 82-40): queA (A0RPZ6)
- Campylobacter jejuni (strain RM1221): queA (Q5HVJ3)
- Campylobacter jejuni subsp. jejuni serotype O:2 (strain ATCC 700819 / NCTC 11168): queA (Q9PHT9)
- Campylobacter jejuni subsp. jejuni serotype O:23/36 (strain 81-176): queA (A1VYT7)
- Campylobacter jejuni subsp. jejuni serotype O:6 (strain 81116 / NCTC 11828): queA (A8FL01)
- Carboxydothermus hydrogenoformans (strain ATCC BAA-161 / DSM 6008 / Z-2901): queA (Q3ABY6)
- Caulobacter sp. (strain K31): queA (B0T8H5)
- Caulobacter vibrioides (strain ATCC 19089 / CIP 103742 / CB 15) (Caulobacter crescentus): queA (Q9A7Y2)
- Caulobacter vibrioides (strain NA1000 / CB15N) (Caulobacter crescentus): queA (B8GVF3)
- Cereibacter sphaeroides (strain ATCC 17023 / DSM 158 / JCM 6121 / CCUG 31486 / LMG 2827 / NBRC 12203 / NCIMB 8253 / ATH 2.4.1.) (Rhodobacter sphaeroides): queA (Q3J252)
- Cereibacter sphaeroides (strain ATCC 17025 / ATH 2.4.3) (Rhodobacter sphaeroides): queA (A4WTM7)
- Cereibacter sphaeroides (strain ATCC 17029 / ATH 2.4.9) (Rhodobacter sphaeroides): queA (A3PK61)
- Cereibacter sphaeroides (strain KD131 / KCTC 12085) (Rhodobacter sphaeroides): queA (B9KT07)
- Chelativorans sp. (strain BNC1): queA (Q11IH4)
- Chlorobaculum parvum (strain DSM 263 / NCIMB 8327) (Chlorobium vibrioforme subsp. thiosulfatophilum): queA (B3QPI5)
- Chlorobaculum tepidum (strain ATCC 49652 / DSM 12025 / NBRC 103806 / TLS) (Chlorobium tepidum): queA (Q8KEY7)
- Chlorobium chlorochromatii (strain CaD3): queA (Q3AR26)
- Chlorobium limicola (strain DSM 245 / NBRC 103803 / 6330): queA (B3EGG9)
- Chlorobium luteolum (strain DSM 273 / BCRC 81028 / 2530) (Pelodictyon luteolum): queA (Q3B5E2)
- Chlorobium phaeobacteroides (strain DSM 266 / SMG 266 / 2430): queA (A1BEM6)
- Chlorobium phaeovibrioides (strain DSM 265 / 1930) (Prosthecochloris vibrioformis (strain DSM 265)): queA (A4SDR0)
- Chloroherpeton thalassium (strain ATCC 35110 / GB-78): queA (B3QXK9)
- Chromobacterium violaceum (strain ATCC 12472 / DSM 30191 / JCM 1249 / CCUG 213 / NBRC 12614 / NCIMB 9131 / NCTC 9757 / MK): queA (Q7NZD4)
- Chromohalobacter israelensis (strain ATCC BAA-138 / DSM 3043 / CIP 106854 / NCIMB 13768 / 1H11) (Chromohalobacter salexigens): queA (Q1QTN0)
- Citrifermentans bemidjiense (strain ATCC BAA-1014 / DSM 16622 / JCM 12645 / Bem) (Geobacter bemidjiensis): queA (B5EFX9)
- Citrobacter koseri (strain ATCC BAA-895 / CDC 4225-83 / SGSC4696): queA (A8AK49)
- Clostridioides difficile (strain 630) (Peptoclostridium difficile): queA (Q183N9)
- Clostridium acetobutylicum (strain ATCC 824 / DSM 792 / JCM 1419 / IAM 19013 / LMG 5710 / NBRC 13948 / NRRL B-527 / VKM B-1787 / 2291 / W): queA (Q97GT2)
- Clostridium beijerinckii (strain ATCC 51743 / NCIMB 8052) (Clostridium acetobutylicum): queA (A6LTM8)
- Clostridium botulinum (strain 657 / Type Ba4): queA (C3KTD1)
- Clostridium botulinum (strain ATCC 19397 / Type A): queA (A7FY18)
- Clostridium botulinum (strain Alaska E43 / Type E3): queA (B2V339)
- Clostridium botulinum (strain Eklund 17B / Type B): queA (B2TMZ3)
- Clostridium botulinum (strain Hall / ATCC 3502 / NCTC 13319 / Type A): queA (A5I6F0)
- Clostridium botulinum (strain Kyoto / Type A2): queA (C1FKG0)
- Clostridium botulinum (strain Langeland / NCTC 10281 / Type F): queA (A7GHT7)
- Clostridium botulinum (strain Loch Maree / Type A3): queA (B1L0B1)
- Clostridium botulinum (strain Okra / Type B1): queA (B1IMF2)
- Clostridium kluyveri (strain ATCC 8527 / DSM 555 / NBRC 12016 / NCIMB 10680 / K1): queA (A5N205)
- Clostridium kluyveri (strain NBRC 12016): queA (B9E5Q7)
- Clostridium perfringens (strain 13 / Type A): queA (Q8XJ15)
- Clostridium perfringens (strain ATCC 13124 / DSM 756 / JCM 1290 / NCIMB 6125 / NCTC 8237 / Type A): queA (Q0TP14)
- Clostridium perfringens (strain SM101 / Type A): queA (Q0SRN4)
- Clostridium tetani (strain Massachusetts / E88): queA (Q891Z9)
- Colwellia psychrerythraea (strain 34H / ATCC BAA-681) (Vibrio psychroerythus): queA (Q487A3)
- Coxiella burnetii (strain CbuG_Q212) (Coxiella burnetii (strain Q212)): queA (B6IZS2)
- Coxiella burnetii (strain CbuK_Q154) (Coxiella burnetii (strain Q154)): queA (B6J7L9)
- Coxiella burnetii (strain Dugway 5J108-111): queA (A9KFQ4)
- Coxiella burnetii (strain RSA 331 / Henzerling II): queA (A9NDS1)
- Coxiella burnetii (strain RSA 493 / Nine Mile phase I): queA (Q83CC6)
- Cronobacter sakazakii (strain ATCC BAA-894) (Enterobacter sakazakii): queA (A7MEL5)
- Cupriavidus metallidurans (strain ATCC 43123 / DSM 2839 / NBRC 102507 / CH34) (Ralstonia metallidurans): queA (Q1LJ60)
- Cupriavidus necator (strain ATCC 17699 / DSM 428 / KCTC 22496 / NCIMB 10442 / H16 / Stanier 337) (Ralstonia eutropha): queA (Q0K734)
- Cupriavidus pinatubonensis (strain JMP 134 / LMG 1197) (Cupriavidus necator (strain JMP 134)): queA (Q46XG5)
- Cupriavidus taiwanensis (strain DSM 17343 / BCRC 17206 / CCUG 44338 / CIP 107171 / LMG 19424 / R1) (Ralstonia taiwanensis (strain LMG 19424)): queA (B3R6J3)
- Cytophaga hutchinsonii (strain ATCC 33406 / DSM 1761 / CIP 103989 / NBRC 15051 / NCIMB 9469 / D465): queA (Q11QL8)
- Dechloromonas aromatica (strain RCB): queA (Q47AX4)
- Dehalococcoides mccartyi (strain ATCC BAA-2100 / JCM 16839 / KCTC 5957 / BAV1): queA (A5FR63)
- Dehalococcoides mccartyi (strain ATCC BAA-2266 / KCTC 15142 / 195) (Dehalococcoides ethenogenes (strain 195)): queA (Q3Z8C1)
- Dehalococcoides mccartyi (strain CBDB1): queA (Q3ZXG6)
- Deinococcus radiodurans (strain ATCC 13939 / DSM 20539 / JCM 16871 / CCUG 27074 / LMG 4051 / NBRC 15346 / NCIMB 9279 / VKM B-1422 / R1): queA (Q9RU19)
- Desulfitobacterium hafniense (strain DSM 10664 / DCB-2): queA (B8FQV3)
- Desulfitobacterium hafniense (strain Y51): queA (Q24UN9)
- Desulforamulus reducens (strain ATCC BAA-1160 / DSM 100696 / MI-1) (Desulfotomaculum reducens): queA (A4J540)
- Desulfotalea psychrophila (strain LSv54 / DSM 12343): queA (Q6AJA8)
- Dichelobacter nodosus (strain VCS1703A): queA (A5EWY6)
- Dinoroseobacter shibae (strain DSM 16493 / NCIMB 14021 / DFL 12): queA (A8LI68)
- Ectopseudomonas mendocina (strain ymp) (Pseudomonas mendocina): queA (A4XY53)
- Edwardsiella ictaluri (strain 93-146): queA (C5BCF6)
- Enterobacter sp. (strain 638): queA (A4W778)
- Enterococcus faecalis (strain ATCC 700802 / V583): queA (Q837H2)
- Erwinia tasmaniensis (strain DSM 17950 / CFBP 7177 / CIP 109463 / NCPPB 4357 / Et1/99): queA (B2VHQ4)
- Erythrobacter litoralis (strain HTCC2594): queA (Q2NAT1)
- Escherichia coli (strain 55989 / EAEC): queA (B7L638)
- Escherichia coli (strain ATCC 8739 / DSM 1576 / NBRC 3972 / NCIMB 8545 / WDCM 00012 / Crooks): queA (B1J044)
- Escherichia coli (strain K12 / DH10B): queA (B1XEZ3)
- Escherichia coli (strain K12 / MC4100 / BW2952): queA (C4ZTG2)
- Escherichia coli (strain K12): queA (P0A7F9)
- Escherichia coli (strain SE11): queA (B6HZK5)
- Escherichia coli (strain SMS-3-5 / SECEC): queA (B1LJF3)
- Escherichia coli (strain UTI89 / UPEC): queA (Q1RFD6)
- Escherichia coli O127:H6 (strain E2348/69 / EPEC): queA (B7UJM8)
- Escherichia coli O139:H28 (strain E24377A / ETEC): queA (A7ZIF7)
- Escherichia coli O157:H7: queA (P0A7G0)
- Escherichia coli O157:H7 (strain EC4115 / EHEC): queA (B5Z2W1)
- Escherichia coli O17:K52:H18 (strain UMN026 / ExPEC): queA (B7N8V7)
- Escherichia coli O1:K1 / APEC: queA (A1A875)
- Escherichia coli O45:K1 (strain S88 / ExPEC): queA (B7MD63)
- Escherichia coli O6:H1 (strain CFT073 / ATCC 700928 / UPEC): queA (Q8FKC5)
- Escherichia coli O6:K15:H31 (strain 536 / UPEC): queA (Q0TKN6)
- Escherichia coli O7:K1 (strain IAI39 / ExPEC): queA (B7NJ97)
- Escherichia coli O8 (strain IAI1): queA (B7M3P4)
- Escherichia coli O81 (strain ED1a): queA (B7MPG6)
- Escherichia coli O9:H4 (strain HS): queA (A7ZX56)
- Escherichia fergusonii (strain ATCC 35469 / DSM 13698 / CCUG 18766 / IAM 14443 / JCM 21226 / LMG 7866 / NBRC 102419 / NCTC 12128 / CDC 0568-73): queA (B7LMI2)
- Exiguobacterium artemiae (strain DSM 17290 / CCUG 55495 / CIP 109462 / JCM 13490 / 255-15) (Exiguobacterium sibiricum): queA (B1YJR0)
- Finegoldia magna (strain ATCC 29328 / DSM 20472 / WAL 2508) (Peptostreptococcus magnus): queA (B0S1J2)
- Flavobacterium johnsoniae (strain ATCC 17061 / DSM 2064 / JCM 8514 / BCRC 14874 / CCUG 350202 / NBRC 14942 / NCIMB 11054 / UW101) (Cytophaga johnsonae): queA (A5FMM5)
- Flavobacterium psychrophilum (strain ATCC 49511 / DSM 21280 / CIP 103535 / JIP02/86): queA (A6GW82)
- Francisella philomiragia subsp. philomiragia (strain ATCC 25017 / CCUG 19701 / FSC 153 / O#319-036): queA (B0TYS6)
- Francisella tularensis subsp. holarctica (strain FTNF002-00 / FTA): queA (A7NB92)
- Francisella tularensis subsp. holarctica (strain LVS): queA (Q2A472)
- Francisella tularensis subsp. holarctica (strain OSU18): queA (Q0BMK6)
- Francisella tularensis subsp. mediasiatica (strain FSC147): queA (B2SG47)
- Francisella tularensis subsp. novicida (strain ATCC 15482 / CCUG 33449 / U112): queA (A0Q7A0)
- Francisella tularensis subsp. tularensis (strain FSC 198): queA (Q14H21)
- Francisella tularensis subsp. tularensis (strain SCHU S4 / Schu 4): queA (Q5NFL9)
- Francisella tularensis subsp. tularensis (strain WY96-3418): queA (A4IXG2)
- Fusobacterium nucleatum subsp. nucleatum (strain ATCC 25586 / DSM 15643 / BCRC 10681 / CIP 101130 / JCM 8532 / KCTC 2640 / LMG 13131 / VPI 4355): queA (Q8R620)
- Geobacillus kaustophilus (strain HTA426): queA (Q5KWR3)
- Geobacillus sp. (strain WCH70): queA (C5D5E6)
- Geobacillus thermodenitrificans (strain NG80-2): queA (A4IRB0)
- Geobacter metallireducens (strain ATCC 53774 / DSM 7210 / GS-15): queA (Q39XD1)
- Geobacter sulfurreducens (strain ATCC 51573 / DSM 12127 / PCA): queA (Q749X2)
- Geotalea daltonii (strain DSM 22248 / JCM 15807 / FRC-32) (Geobacter daltonii): queA (B9M5N6)
- Geotalea uraniireducens (strain Rf4) (Geobacter uraniireducens): queA (A5GEQ5)
- Gillisella ampelina (strain ATCC BAA-846 / DSM 112012 / S4) (Agrobacterium vitis): queA (B9JWX0)
- Glaesserella parasuis serovar 5 (strain SH0165) (Haemophilus parasuis): queA (B8F4R5)
- Gloeobacter violaceus (strain ATCC 29082 / PCC 7421): queA (Q7NFD9)
- Gluconacetobacter diazotrophicus (strain ATCC 49037 / DSM 5601 / CCUG 37298 / CIP 103539 / LMG 7603 / PAl5): queA (A9HBI8)
- Gluconobacter oxydans (strain 621H) (Gluconobacter suboxydans): queA (Q5FR06)
- Haemophilus ducreyi (strain 35000HP / ATCC 700724): queA (Q7VLY1)
- Haemophilus influenzae (strain 86-028NP): queA (Q4QNU2)
- Haemophilus influenzae (strain ATCC 51907 / DSM 11121 / KW20 / Rd): queA (P44595)
- Haemophilus influenzae (strain PittEE): queA (A5UAP2)
- Haemophilus influenzae (strain PittGG): queA (A5UG48)
- Hahella chejuensis (strain KCTC 2396): queA (Q2SDV0)
- Halalkalibacterium halodurans (strain ATCC BAA-125 / DSM 18197 / FERM 7344 / JCM 9153 / C-125) (Bacillus halodurans): queA (Q9KDI6)
- Halothermothrix orenii (strain H 168 / OCM 544 / DSM 9562): queA (B8CXG1)
- Hamiltonella defensa subsp. Acyrthosiphon pisum (strain 5AT): queA (C4K8M4)
- Helicobacter acinonychis (strain Sheeba): queA (Q17WP4)
- Helicobacter hepaticus (strain ATCC 51449 / 3B1): queA (Q7VG37)
- Helicobacter pylori (strain ATCC 700392 / 26695) (Campylobacter pylori): queA (O25702)
- Helicobacter pylori (strain DSM 105292 / G27): queA (B5ZAF2)
- Helicobacter pylori (strain HPAG1): queA (Q1CUC0)
- Helicobacter pylori (strain J99 / ATCC 700824) (Campylobacter pylori J99): queA (Q9ZM60)
- Helicobacter pylori (strain P12): queA (B6JKW1)
- Helicobacter pylori (strain Shi470): queA (B2USM0)
- Heliobacterium modesticaldum (strain ATCC 51547 / Ice1): queA (B0TF76)
- Herminiimonas arsenicoxydans: queA (A4G1Z2)
- Histophilus somni (strain 129Pt) (Haemophilus somnus): queA (Q0I4R7)
- Histophilus somni (strain 2336) (Haemophilus somnus): queA (B0UWJ9)
- Hydrogenobaculum sp. (strain Y04AAS1): queA (B4U7T2)
- Hydrogenovibrio crunogenus (strain DSM 25203 / XCL-2) (Thiomicrospira crunogena): queA (Q31FZ4)
- Hyphomonas neptunium (strain ATCC 15444): queA (Q0BYK7)
- Idiomarina loihiensis (strain ATCC BAA-735 / DSM 15497 / L2-TR): queA (Q5QVL1)
- Jannaschia sp. (strain CCS1): queA (Q28RM8)
- Janthinobacterium sp. (strain Marseille) (Minibacterium massiliensis): queA (A6SUU3)
- Klebsiella pneumoniae subsp. pneumoniae (strain ATCC 700721 / MGH 78578): queA (A6T5D7)
- Klebsiella variicola (strain 342) (Klebsiella pneumoniae): queA (B5Y0Y7)
- Lachnoclostridium phytofermentans (strain ATCC 700394 / DSM 18823 / ISDg) (Clostridium phytofermentans): queA (A9KK69)
- Lactiplantibacillus plantarum (strain ATCC BAA-793 / NCIMB 8826 / WCFS1) (Lactobacillus plantarum): queA (Q88V04)
- Lactococcus lactis subsp. cremoris (strain MG1363): queA (A2RJR5)
- Lactococcus lactis subsp. lactis (strain IL1403) (Streptococcus lactis): queA (Q9CFA6)
- Latilactobacillus sakei subsp. sakei (strain 23K) (Lactobacillus sakei subsp. sakei): queA (Q38YQ8)
